Compound: Parapyruvate
KEGG compound C06033
Also called: 4-Hydroxy-4-methyl-2-oxoglutarate

Properties
Formula: C6H8O6
Exact mass: 176.0321
Mol weight: 176.12

Reactions
Parapyruvate <=> 2 Pyruvate (R00008, EC 4.1.3.17)
(R)-2-Methylmalate + CO2 <=> Parapyruvate + H2O (R03995)
Parapyruvate + Ammonia <=> 4-Hydroxy-4-methylglutamate + H2O (R05077)
Parapyruvate <=> 4-Methylene-2-oxoglutarate + H2O (R05078, EC 4.2.1.-)

Pathways
Benzoate degradation (map00362)
C5-Branched dibasic acid metabolism (map00660)
Metabolic pathways (map01100)
Microbial metabolism in diverse environments (map01120)

Cross-references
PubChem: 8305
ChEBI: 17801
J-GLOBAL: J2.369.061F
